PLBD1 (Homo sapiens): relations recorded in Comparative Toxicogenomics Database
This database curates links between chemicals and genes. Its gene-to-gene pairs are inferred by rule, often only because both genes are linked to the same chemical, so the cited papers may not show a direct effect.

PLBD1 has its expression controlled by NOG [PMID 27188386].
PLBD1 is affected by 17beta-estradiol [PMID 22217510]; 4,4'-sulfonyldiphenol [PMID 31601247]; 4-\{[(5,5,8,8-tetramethyl-5,6,7,8-tetrahydronaphthalen-2-yl)carbonyl]amino\}benzoic acid [PMID 16982809]; Arsenic [PMID 32525701]; Lactic Acid [PMID 30851411]; N(alpha)-methyl-L-tryptophan [PMID 31054353]; Rosiglitazone [PMID 16982809]; all-trans-retinoic acid [PMID 21934132]; aristolochic acid A [PMID 33212167]; benzo[a]pyrene [PMID 27901495]; bis(2-ethylhexyl) phthalate [PMID 31163220]; clothianidin [PMID 31626844]; dorsomorphin [PMID 27188386]; doxorubicin [PMID 29803840]; entinostat [PMID 26272509, 27188386]; ivermectin [PMID 32959892]; menadione [PMID 20044591]; methylmercury chloride [PMID 23179753]; norethisterone acetate [PMID 22217510]; ozone [PMID 35430440]; panobinostat [PMID 26272509, 27188386]; sunitinib [PMID 31533062]; tert-butyl hydroperoxide [PMID 15336504]; valproic acid [PMID 29154799].